1,3,4,6,8,15-Hexahydroxy-10,13-dimethyl-dibenzo[a,o]perylene-7,16-dione (cpd25733) in ModelSEED biochemistry

formula C30H16O8, charge -2, mass 506.0; SMILES Cc1cc(=O)c2c([O-])c3c(O)cc(O)c4c5c([O-])cc(=O)c6c(O)c7c(O)cc(C)cc7c(c65)c(c2c1)c34; InChIKey JRPKYTRZLLKZAQ-UHFFFAOYSA-L

Synonyms: protohypericin

MetaCyc CPD-9561

Formed in:
- O2 + emodin dianthrone <=> 2 H2O + 1,3,4,6,8,15-Hexahydroxy-10,13-dimethyl-dibenzo[a,o]perylene-7,16-dione (rxn25350)
- O2 + emodin dianthrone + Donor-H2 <=> 2 H2O + 2 H+ + Acceptor + 1,3,4,6,8,15-Hexahydroxy-10,13-dimethyl-dibenzo[a,o]perylene-7,16-dione (rxn44325)
Consumed in:
- 1,3,4,6,8,15-Hexahydroxy-10,13-dimethyl-dibenzo[a,o]perylene-7,16-dione <=> 2 H+ + Hypericin (rxn25351)
- O2 + 1,3,4,6,8,15-Hexahydroxy-10,13-dimethyl-dibenzo[a,o]perylene-7,16-dione + Donor-H2 <=> 2 H2O + Hypericin + Acceptor (rxn46567)